N1b-N1c:*-C1a:C1a+C1y-C1a+C1y
KEGG reaction class RC03440 (atom-type changes at the reaction centre, the different atoms and the matched atoms)

[Substrate-product pairs]
  Anhydrotetracycline / 4-Methylamino-4-de(dimethylamino)anhydrotetracycline
  dTDP-D-forosamine / dTDP-4-(methylamino)-2,3,4,6-tetradeoxy-D-glucose

[Reactions]
  S-Adenosyl-L-methionine + dTDP-4-(methylamino)-2,3,4,6-tetradeoxy-D-glucose <=> S-Adenosyl-L-homocysteine + dTDP-D-forosamine (R11453)
  S-Adenosyl-L-methionine + 4-Methylamino-4-de(dimethylamino)anhydrotetracycline <=> S-Adenosyl-L-homocysteine + Anhydrotetracycline (R11521)

[Orthologs]
  dTDP-4-amino-2,3,4,6-tetradeoxy-D-glucose N,N-dimethyltransferase [EC:2.1.1.324] (K13330)
  4-amino-anhydrotetracycline N4-methyltransferase [EC:2.1.1.335] (K14255)
